Organism: Campylobacter concisus (strain 13826)

Sub-pathway: L-threonine from L-aspartate
Step 4 of 5: Homoserine kinase, gene thrB (Ccon26_04740), UniProt A7ZC67, EC 2.7.1.39
  L-homoserine + ATP = O-phospho-L-homoserine + ADP + H(+) [RHEA:13985]
  Location: Cytoplasm
  Function: Catalyzes the ATP-dependent phosphorylation of L-homoserine to L-homoserine phosphate.
  Evidence for the pathway: by sequence model

Pathway: L-threonine biosynthesis (amino-acid biosynthesis) in Campylobacter concisus (strain 13826).
